# Carvone oxide
KEGG compound C09841

Properties
Formula: C10H14O2
Exact mass: 166.0994
Mol weight: 166.22

Classification
Lipids > PR  Prenol lipids > PR01 Isoprenoids > PR0102 C10 isoprenoids (monoterpenes) > PR010209 Menthane monoterpenoids
Phytochemical compounds > Terpenoids > Monoterpenoids (C10) > Cyclic monoterpenes

Cross-references
CAS: 36616-60-1
PubChem: 12028
LIPIDMAPS: LMPR0102090018
KNApSAcK: C00003030
NIKKAJI: J369.243D
